Curated chemical-gene interactions, Comparative Toxicogenomics Database (part 21 of 50)
Organism: Mus musculus

- 4-methylbenzaldehyde analog inhibits the reaction [the compound results in increased phosphorylation of MAPK1 protein] (PMID 27569861)
- [Acetylcysteine results in decreased abundance of Reactive Oxygen Species] inhibits the reaction [the compound promotes the reaction [Polystyrenes results in increased expression of MAPK1 mRNA]] (PMID 35833596)
- [Acetylcysteine results in decreased abundance of Reactive Oxygen Species] inhibits the reaction [the compound promotes the reaction [Polystyrenes results in increased phosphorylation of MAPK1 protein]] (PMID 35833596)
- [Acetylcysteine results in decreased abundance of Reactive Oxygen Species] inhibits the reaction [Polystyrenes promotes the reaction [the compound results in increased expression of MAPK1 mRNA]] (PMID 35833596)
- [Acetylcysteine results in decreased abundance of Reactive Oxygen Species] inhibits the reaction [Polystyrenes promotes the reaction [the compound results in increased phosphorylation of MAPK1 protein]] (PMID 35833596)
- AG 127 inhibits the reaction [the compound results in increased phosphorylation of MAPK1 protein] (PMID 16373689)
- alisol B 23-acetate inhibits the reaction [the compound results in increased phosphorylation of MAPK1 protein] (PMID 31707400)
- apigenin-6,8-di-C-glycopyranoside inhibits the reaction [the compound results in increased phosphorylation of MAPK1 protein] (PMID 31350693)
- arctigenin inhibits the reaction [the compound results in increased phosphorylation of MAPK1 protein] (PMID 21048310)
- arctiin inhibits the reaction [the compound results in increased phosphorylation of MAPK1 protein] (PMID 21048310)
- baicalein inhibits the reaction [[the compound co-treated with Galactosamine] results in increased expression of MAPK1 protein modified form] (PMID 20850421)
- Bee Venoms inhibits the reaction [the compound results in increased phosphorylation of and results in increased activity of MAPK1 protein] (PMID 17570326)
- benzyloxycarbonylleucyl-leucyl-leucine aldehyde inhibits the reaction [the compound results in increased phosphorylation of MAPK1 protein] (PMID 25780039)
- beta-ionone inhibits the reaction [the compound results in increased expression of MAPK1 protein modified form] (PMID 23268108)
- Caffeine inhibits the reaction [the compound results in increased phosphorylation of MAPK1 protein] (PMID 22974838)
- Capsaicin inhibits the reaction [the compound results in increased activity of MAPK1 protein] (PMID 14530214)
- capsazepine inhibits the reaction [the compound results in increased activity of MAPK1 protein] (PMID 14530214)
- Carbenoxolone inhibits the reaction [the compound results in increased phosphorylation of MAPK1 protein] (PMID 27523796)
- chaetoglobosins inhibits the reaction [the compound results in increased phosphorylation of MAPK1 protein] (PMID 33285210)
- Chalcone analog inhibits the reaction [the compound results in increased phosphorylation of MAPK1 protein] (PMID 22155221)
- coagulin-L inhibits the reaction [the compound results in increased phosphorylation of MAPK1 protein] (PMID 27568862)
- cordycepin inhibits the reaction [the compound results in increased phosphorylation of MAPK1 protein] (PMID 25342887, 28962083)
- CRT 0066101 inhibits the reaction [the compound results in increased phosphorylation of MAPK1 protein] (PMID 37182445)
- Cryptoxanthins inhibits the reaction [the compound results in increased phosphorylation of MAPK1 protein] (PMID 26686910)
- cudratricusxanthone A inhibits the reaction [the compound results in increased phosphorylation of MAPK1 protein] (PMID 31350693)
- [Curcumin binds to 4-bis(2-chloroethyl)aminobenzaldehyde] inhibits the reaction [the compound results in increased phosphorylation of MAPK1 protein] (PMID 33617879)
- cynatratoside-C inhibits the reaction [the compound results in increased phosphorylation of MAPK1 protein] (PMID 29113806)
- Dexamethasone inhibits the reaction [the compound results in increased phosphorylation of MAPK1 protein] (PMID 27568862, 35616142)
- [Drugs, Chinese Herbal co-treated with niuhuang] promotes the reaction [the compound results in increased phosphorylation of MAPK1 protein] (PMID 23256447)
- Drugs, Chinese Herbal inhibits the reaction [the compound results in increased phosphorylation of and results in increased activity of MAPK1 protein] (PMID 17996413)
- Drugs, Chinese Herbal inhibits the reaction [the compound results in increased phosphorylation of MAPK1 protein] (PMID 19051357)
- ethyl 6-(N-(2-chloro-4-fluorophenyl)sulfamoyl)cyclohex-1-ene-1-carboxylate inhibits the reaction [the compound results in increased phosphorylation of MAPK1 protein] (PMID 16373689)
- ethyl pyruvate inhibits the reaction [the compound results in increased phosphorylation of MAPK1 protein] (PMID 21316417)
- evodiamine inhibits the reaction [the compound results in increased phosphorylation of MAPK1 protein] (PMID 34401976)
- Folic Acid inhibits the reaction [the compound results in increased phosphorylation of MAPK1 protein] (PMID 21528358)
- formononetin inhibits the reaction [the compound results in increased phosphorylation of MAPK1 protein] (PMID 39855309)
- fructose-1,6-diphosphate inhibits the reaction [the compound results in increased phosphorylation of MAPK1 protein] (PMID 22227475)
- fucoxanthin inhibits the reaction [the compound results in increased phosphorylation of MAPK1 protein] (PMID 35616142)
- [Galactosamine co-treated with the compound] results in increased expression of MAPK1 protein modified form (PMID 20558151)
- gentiopicroside inhibits the reaction [[Galactosamine co-treated with the compound] results in increased expression of MAPK1 protein modified form] (PMID 20558151)
- Ginkgo biloba extract inhibits the reaction [the compound results in increased phosphorylation of MAPK1 protein] (PMID 11543732)
- goniothalamin inhibits the reaction [the compound results in increased phosphorylation of MAPK1 protein] (PMID 37477137)
- GW 506033X inhibits the reaction [the compound results in increased phosphorylation of MAPK1 protein] (PMID 27718290)
- hinokiflavone inhibits the reaction [the compound results in increased phosphorylation of MAPK1 protein] (PMID 29673161)
- isoeugenol inhibits the reaction [the compound results in increased phosphorylation of MAPK1 protein] (PMID 17698059)
- jujuboside A affects the reaction [[Midazolam co-treated with the compound] affects the expression of MAPK1 mRNA] (PMID 37330271)
- jujuboside A affects the reaction [[Midazolam co-treated with the compound] affects the phosphorylation of and affects the expression of MAPK1 protein] (PMID 37330271)
- jujuboside A inhibits the reaction [the compound results in increased phosphorylation of MAPK1 protein] (PMID 37330271)
- juzentaihoto inhibits the reaction [the compound results in increased phosphorylation of MAPK1 protein] (PMID 15778123)
- kaempferol 7-O-glucoside inhibits the reaction [the compound results in increased phosphorylation of MAPK1 protein] (PMID 29470957)
- kaempferol inhibits the reaction [the compound results in increased expression of MAPK1 protein modified form] (PMID 15832817)
- Ketamine inhibits the reaction [the compound results in increased phosphorylation of MAPK1 protein] (PMID 19540866)
- lactucin inhibits the reaction [the compound results in increased phosphorylation of MAPK1 protein] (PMID 33995112)
- [Lead co-treated with the compound] results in increased phosphorylation of MAPK1 protein (PMID 16581537)
- Lentinan inhibits the reaction [the compound results in increased phosphorylation of MAPK1 protein] (PMID 22102286)
- licochalcone B analog inhibits the reaction [the compound results in increased phosphorylation of MAPK1 protein] (PMID 25451593)
- liensinine inhibits the reaction [the compound results in increased phosphorylation of MAPK1 protein] (PMID 38692452)
- [the compound co-treated with Galactosamine] results in increased expression of MAPK1 protein modified form (PMID 20850421)
- [the compound co-treated with jujuboside A] results in increased expression of MAPK1 protein (PMID 37330271)
- the compound inhibits the reaction [deoxynivalenol results in increased phosphorylation of MAPK1 protein] (PMID 16009389)
- the compound promotes the reaction [Polystyrenes results in increased expression of MAPK1 mRNA] (PMID 35833596)
- the compound promotes the reaction [Polystyrenes results in increased phosphorylation of MAPK1 protein] (PMID 35833596)
- the compound results in increased phosphorylation of and results in increased activity of MAPK1 protein (PMID 12619901, 16880258, 17570326)
- lipoxin A4 inhibits the reaction [the compound results in increased phosphorylation of MAPK1 protein] (PMID 21831303)
- Lithium promotes the reaction [the compound results in increased phosphorylation of and results in increased activity of MAPK1 protein] (PMID 19159680)
- Luteolin inhibits the reaction [the compound results in increased phosphorylation of MAPK1 protein] (PMID 37390879)
- MAPK1 protein promotes the reaction [the compound inhibits the reaction [TGFB1 protein results in increased expression of SMAD6 mRNA]] (PMID 21295571)
- matairesinol inhibits the reaction [the compound results in increased phosphorylation of MAPK1 protein] (PMID 21048310, 28512713)
- Melitten inhibits the reaction [the compound results in increased phosphorylation of and results in increased activity of MAPK1 protein] (PMID 17570326)
- methyldithiocarbamate inhibits the reaction [the compound results in increased phosphorylation of MAPK1 protein] (PMID 15933225)
- [Midazolam co-treated with the compound] affects the expression of MAPK1 mRNA (PMID 37330271)
- [Midazolam co-treated with the compound] affects the phosphorylation of and affects the expression of MAPK1 protein (PMID 37330271)
- MK615 extract inhibits the reaction [the compound results in increased phosphorylation of MAPK1 protein] (PMID 1970628)
- NFIL3 protein affects the reaction [jujuboside A affects the reaction [[Midazolam co-treated with the compound] affects the expression of MAPK1 mRNA]] (PMID 37330271)
- NFIL3 protein affects the reaction [jujuboside A affects the reaction [[Midazolam co-treated with the compound] affects the phosphorylation of and affects the expression of MAPK1 protein]] (PMID 37330271)
- Niclosamide inhibits the reaction [the compound results in increased phosphorylation of MAPK1 protein] (PMID 24561310)
- patchouli alcohol inhibits the reaction [the compound results in increased expression of MAPK1 protein modified form] (PMID 23348408)
- phlorofucofuroeckol A inhibits the reaction [the compound results in increased phosphorylation of MAPK1 protein] (PMID 21963823)
- Plant Extracts inhibits the reaction [the compound results in increased expression of MAPK1 protein modified form] (PMID 23246826)
- Polystyrenes promotes the reaction [the compound results in increased expression of MAPK1 mRNA] (PMID 35833596)
- Polystyrenes promotes the reaction [the compound results in increased phosphorylation of MAPK1 protein] (PMID 35833596)
- protocatechuic acid inhibits the reaction [the compound results in increased expression of MAPK1 protein] (PMID 36807594)
- Pyrazines inhibits the reaction [the compound results in increased expression of MAPK1 protein modified form] (PMID 22342441)
- Quercetin inhibits the reaction [the compound results in increased expression of MAPK1 protein modified form] (PMID 15832817)
- Quercetin inhibits the reaction [the compound results in increased phosphorylation of and results in increased activity of MAPK1 protein] (PMID 12619901)
- Quercetin inhibits the reaction [the compound results in increased phosphorylation of MAPK1 protein] (PMID 11543732)
- resiniferatoxin inhibits the reaction [the compound results in increased activity of MAPK1 protein] (PMID 14530214)
- Resveratrol inhibits the reaction [the compound results in increased phosphorylation of MAPK1 protein] (PMID 22363816, 22952890)
- scolymoside inhibits the reaction [the compound results in increased phosphorylation of MAPK1 protein] (PMID 31350693)
- shogaol inhibits the reaction [the compound results in increased phosphorylation of MAPK1 protein] (PMID 18683823)
- Silymarin inhibits the reaction [[the compound co-treated with Galactosamine] results in increased expression of MAPK1 protein modified form] (PMID 20850421)
- [Sirolimus results in decreased activity of MTOR protein] inhibits the reaction [Resveratrol inhibits the reaction [the compound results in increased phosphorylation of MAPK1 protein]] (PMID 22363816)
- soyasaponin Ab inhibits the reaction [the compound results in increased phosphorylation of MAPK1 protein] (PMID 22060784)
- trametinib inhibits the reaction [the compound results in increased phosphorylation of MAPK1 protein] (PMID 25780039)
- U 0126 inhibits the reaction [the compound results in increased phosphorylation of MAPK1 protein] (PMID 11543732, 25780039)
- VAV1 protein affects the reaction [the compound results in increased phosphorylation of MAPK1 protein] (PMID 12848851)
- vitisin A inhibits the reaction [the compound results in increased expression of MAPK1 protein modified form] (PMID 19135555)
- Wortmannin inhibits the reaction [Resveratrol inhibits the reaction [the compound results in increased phosphorylation of MAPK1 protein]] (PMID 22952890)
- Xanthones inhibits the reaction [the compound results in increased phosphorylation of MAPK1 protein] (PMID 21232528)
- zinc protoporphyrin inhibits the reaction [2-(3-benzoyl)-4-hydroxy-1,1-dioxo-2H-1,2-benzothiazine-2-yl-1-phenylethanone inhibits the reaction [the compound results in increased phosphorylation of MAPK1 protein]] (PMID 27523796)
- zinc protoporphyrin promotes the reaction [the compound results in increased phosphorylation of MAPK1 protein] (PMID 19376148)
- Quercetin inhibits the reaction [the compound results in increased phosphorylation of MAPK10 protein] (PMID 11543732)
- formononetin inhibits the reaction [the compound results in increased phosphorylation of MAPK11 protein] (PMID 39855309)
- formononetin inhibits the reaction [the compound results in increased phosphorylation of MAPK12 protein] (PMID 39855309)
- formononetin inhibits the reaction [the compound results in increased phosphorylation of MAPK13 protein] (PMID 39855309)
- 1-dodecylsulfonyl-5N,6O-oxomethylidenenojirimycin promotes the reaction [the compound results in increased phosphorylation of MAPK14 protein] (PMID 29191728)
- 3,4-dihydroxybenzohydroxamic acid inhibits the reaction [the compound results in increased expression of MAPK14 mRNA] (PMID 25843059)
- [Acetylcysteine results in decreased abundance of Reactive Oxygen Species] inhibits the reaction [the compound promotes the reaction [Polystyrenes results in increased expression of MAPK14 mRNA]] (PMID 35833596)
- [Acetylcysteine results in decreased abundance of Reactive Oxygen Species] inhibits the reaction [Polystyrenes promotes the reaction [the compound results in increased expression of MAPK14 mRNA]] (PMID 35833596)
- alisol B 23-acetate inhibits the reaction [the compound results in increased phosphorylation of MAPK14 protein] (PMID 31707400)
- Amifostine inhibits the reaction [the compound results in increased activity of and results in increased phosphorylation of MAPK14 protein] (PMID 19010997)
- Chalcone analog inhibits the reaction [the compound results in increased phosphorylation of MAPK14 protein] (PMID 22155221)
- cordycepin inhibits the reaction [the compound results in increased phosphorylation of MAPK14 protein] (PMID 16899239)
- Dexamethasone inhibits the reaction [the compound results in increased phosphorylation of and results in increased activity of MAPK14 protein] (PMID 16880258)
- Drugs, Chinese Herbal inhibits the reaction [the compound results in increased phosphorylation of and results in increased activity of MAPK14 protein] (PMID 17996413)
- Esculin inhibits the reaction [the compound results in increased expression of MAPK14 mRNA] (PMID 39142713)
- Esculin inhibits the reaction [the compound results in increased expression of MAPK14 protein] (PMID 39142713)
- formononetin inhibits the reaction [the compound results in increased phosphorylation of MAPK14 protein] (PMID 39855309)
- juzentaihoto promotes the reaction [the compound results in increased phosphorylation of MAPK14 protein] (PMID 15778123)
- the compound promotes the reaction [Polystyrenes results in increased expression of MAPK14 mRNA] (PMID 35833596)
- the compound results in increased activity of and results in increased phosphorylation of MAPK14 protein (PMID 19010997)
- the compound results in increased phosphorylation of and results in increased activity of MAPK14 protein (PMID 16880258, 17996413)
- lycorine inhibits the reaction [the compound results in increased phosphorylation of MAPK14 protein] (PMID 22155741)
- MAPK14 protein inhibits the reaction [Esculin inhibits the reaction [the compound results in decreased expression of SOD1 protein]] (PMID 39142713)
- MAPK14 protein inhibits the reaction [Esculin inhibits the reaction [the compound results in increased expression of TNF protein]] (PMID 39142713)
- MAPK14 protein promotes the reaction [the compound results in increased expression of TNF protein] (PMID 15795323)
- methyldithiocarbamate inhibits the reaction [the compound results in increased phosphorylation of MAPK14 protein] (PMID 15933225)
- Polystyrenes promotes the reaction [the compound results in increased expression of MAPK14 mRNA] (PMID 35833596)
- USP7 protein inhibits the reaction [Esculin inhibits the reaction [the compound results in increased expression of MAPK14 protein]] (PMID 39142713)
- 17-hydroxyjolkinolide B inhibits the reaction [the compound results in increased phosphorylation of MAPK3 protein] (PMID 22080918)
- 2-(2-amino-3-methoxyphenyl)-4H-1-benzopyran-4-one inhibits the reaction [the compound results in increased expression of MAPK3 protein modified form] (PMID 19135555)
- 2-(2-amino-3-methoxyphenyl)-4H-1-benzopyran-4-one inhibits the reaction [the compound results in increased phosphorylation of MAPK3 protein] (PMID 19376148, 21048310)
- 2-(3-benzoyl)-4-hydroxy-1,1-dioxo-2H-1,2-benzothiazine-2-yl-1-phenylethanone inhibits the reaction [the compound results in increased phosphorylation of MAPK3 protein] (PMID 27523796)
- 2-chloro-4'-methoxychalcone inhibits the reaction [the compound results in increased phosphorylation of MAPK3 protein] (PMID 21988173)
- 3,4-dihydroxybenzohydroxamic acid inhibits the reaction [the compound results in increased expression of MAPK3 mRNA] (PMID 25843059)
- 3-O-beta-D-glucopyranosyl-spinasterol inhibits the reaction [the compound results in increased phosphorylation of MAPK3 protein] (PMID 22595195)
- 4-methylbenzaldehyde analog inhibits the reaction [the compound results in increased phosphorylation of MAPK3 protein] (PMID 27569861)
- [Acetylcysteine results in decreased abundance of Reactive Oxygen Species] inhibits the reaction [the compound promotes the reaction [Polystyrenes results in increased phosphorylation of MAPK3 protein]] (PMID 35833596)
- [Acetylcysteine results in decreased abundance of Reactive Oxygen Species] inhibits the reaction [Polystyrenes promotes the reaction [the compound results in increased phosphorylation of MAPK3 protein]] (PMID 35833596)
- AG 127 inhibits the reaction [the compound results in increased phosphorylation of MAPK3 protein] (PMID 16373689)
- apigenin-6,8-di-C-glycopyranoside inhibits the reaction [the compound results in increased phosphorylation of MAPK3 protein] (PMID 31350693)
- arctigenin inhibits the reaction [the compound results in increased phosphorylation of MAPK3 protein] (PMID 21048310)
- arctiin inhibits the reaction [the compound results in increased phosphorylation of MAPK3 protein] (PMID 21048310)
- baicalein inhibits the reaction [[the compound co-treated with Galactosamine] results in increased expression of MAPK3 protein modified form] (PMID 20850421)
- Bee Venoms inhibits the reaction [the compound results in increased phosphorylation of and results in increased activity of MAPK3 protein] (PMID 17570326)
- benzyloxycarbonylleucyl-leucyl-leucine aldehyde inhibits the reaction [the compound results in increased phosphorylation of MAPK3 protein] (PMID 25780039)
- beta-ionone inhibits the reaction [the compound results in increased expression of MAPK3 protein modified form] (PMID 23268108)
- Caffeine inhibits the reaction [the compound results in increased phosphorylation of MAPK3 protein] (PMID 22974838)
- Capsaicin inhibits the reaction [the compound results in increased activity of MAPK3 protein] (PMID 14530214)
- capsazepine inhibits the reaction [the compound results in increased activity of MAPK3 protein] (PMID 14530214)
- Carbenoxolone inhibits the reaction [the compound results in increased phosphorylation of MAPK3 protein] (PMID 27523796)
- chaetoglobosins inhibits the reaction [the compound results in increased phosphorylation of MAPK3 protein] (PMID 33285210)
- Chalcone analog inhibits the reaction [the compound results in increased phosphorylation of MAPK3 protein] (PMID 22155221)
- chelerythrine inhibits the reaction [[Lead co-treated with the compound] results in increased phosphorylation of MAPK3 protein] (PMID 16581537)
- Clopidogrel inhibits the reaction [the compound results in increased expression of MAPK3 mRNA] (PMID 19172522)
- coagulin-L inhibits the reaction [the compound results in increased phosphorylation of MAPK3 protein] (PMID 27568862)
- cordycepin inhibits the reaction [the compound results in increased phosphorylation of MAPK3 protein] (PMID 25342887, 28962083)
- CRT 0066101 inhibits the reaction [the compound results in increased phosphorylation of MAPK3 protein] (PMID 37182445)
- Cryptoxanthins inhibits the reaction [the compound results in increased phosphorylation of MAPK3 protein] (PMID 26686910)
- cudratricusxanthone A inhibits the reaction [the compound results in increased phosphorylation of MAPK3 protein] (PMID 31350693)
- [Curcumin binds to 4-bis(2-chloroethyl)aminobenzaldehyde] inhibits the reaction [the compound results in increased phosphorylation of MAPK3 protein] (PMID 33617879)
- cynatratoside-C inhibits the reaction [the compound results in increased phosphorylation of MAPK3 protein] (PMID 29113806)
- Dexamethasone inhibits the reaction [the compound results in increased phosphorylation of MAPK3 protein] (PMID 27568862, 35616142)
- [Drugs, Chinese Herbal co-treated with niuhuang] promotes the reaction [the compound results in increased phosphorylation of MAPK3 protein] (PMID 23256447)
- Drugs, Chinese Herbal inhibits the reaction [the compound results in increased phosphorylation of and results in increased activity of MAPK3 protein] (PMID 17996413)
- Drugs, Chinese Herbal inhibits the reaction [the compound results in increased phosphorylation of MAPK3 protein] (PMID 19051357)
- ethyl 6-(N-(2-chloro-4-fluorophenyl)sulfamoyl)cyclohex-1-ene-1-carboxylate inhibits the reaction [the compound results in increased phosphorylation of MAPK3 protein] (PMID 16373689)
- ethyl pyruvate inhibits the reaction [the compound results in increased phosphorylation of MAPK3 protein] (PMID 21316417)
- evodiamine inhibits the reaction [the compound results in increased phosphorylation of MAPK3 protein] (PMID 34401976)
- Folic Acid inhibits the reaction [the compound results in increased phosphorylation of MAPK3 protein] (PMID 21528358)
- formononetin inhibits the reaction [the compound results in increased phosphorylation of MAPK3 protein] (PMID 39855309)
- fructose-1,6-diphosphate inhibits the reaction [the compound results in increased phosphorylation of MAPK3 protein] (PMID 22227475)
- fucoxanthin inhibits the reaction [the compound results in increased phosphorylation of MAPK3 protein] (PMID 35616142)
- [Galactosamine co-treated with the compound] results in increased expression of MAPK3 protein modified form (PMID 20558151)
- gentiopicroside inhibits the reaction [[Galactosamine co-treated with the compound] results in increased expression of MAPK3 protein modified form] (PMID 20558151)
- Ginkgo biloba extract inhibits the reaction [the compound results in increased phosphorylation of MAPK3 protein] (PMID 11543732)
- goniothalamin inhibits the reaction [the compound results in increased phosphorylation of MAPK3 protein] (PMID 37477137)
- GW 506033X inhibits the reaction [the compound results in increased phosphorylation of MAPK3 protein] (PMID 27718290)
- hinokiflavone inhibits the reaction [the compound results in increased phosphorylation of MAPK3 protein] (PMID 29673161)
- isoeugenol inhibits the reaction [the compound results in increased phosphorylation of MAPK3 protein] (PMID 17698059)
- jujuboside A affects the reaction [[Midazolam co-treated with the compound] affects the expression of MAPK3 mRNA] (PMID 37330271)
- jujuboside A affects the reaction [[Midazolam co-treated with the compound] affects the phosphorylation of and affects the expression of MAPK3 protein] (PMID 37330271)
- jujuboside A inhibits the reaction [the compound results in increased phosphorylation of MAPK3 protein] (PMID 37330271)
- juzentaihoto inhibits the reaction [the compound results in increased phosphorylation of MAPK3 protein] (PMID 15778123)
- kaempferol 7-O-glucoside inhibits the reaction [the compound results in increased phosphorylation of MAPK3 protein] (PMID 29470957)
- kaempferol inhibits the reaction [the compound results in increased expression of MAPK3 protein modified form] (PMID 15832817)
- Ketamine inhibits the reaction [the compound results in increased phosphorylation of MAPK3 protein] (PMID 19540866)
- lactucin inhibits the reaction [the compound results in increased phosphorylation of MAPK3 protein] (PMID 33995112)
- [Lead co-treated with the compound] results in increased phosphorylation of MAPK3 protein (PMID 16581537)
- Lentinan inhibits the reaction [the compound results in increased phosphorylation of MAPK3 protein] (PMID 22102286)
- licochalcone B analog inhibits the reaction [the compound results in increased phosphorylation of MAPK3 protein] (PMID 25451593)
- liensinine inhibits the reaction [the compound results in increased phosphorylation of MAPK3 protein] (PMID 38692452)
- [the compound co-treated with Galactosamine] results in increased expression of MAPK3 protein modified form (PMID 20850421)
- the compound inhibits the reaction [deoxynivalenol results in increased phosphorylation of MAPK3 protein] (PMID 16009389)
- the compound promotes the reaction [Polystyrenes results in increased phosphorylation of MAPK3 protein] (PMID 35833596)
- the compound results in increased phosphorylation of and results in increased activity of MAPK3 protein (PMID 12619901, 16880258, 17570326)
- lipoxin A4 inhibits the reaction [the compound results in increased phosphorylation of MAPK3 protein] (PMID 21831303)
- Lithium promotes the reaction [the compound results in increased phosphorylation of and results in increased activity of MAPK3 protein] (PMID 19159680)
- Luteolin inhibits the reaction [the compound results in increased phosphorylation of MAPK3 protein] (PMID 37390879)
- MAPK3 protein promotes the reaction [the compound inhibits the reaction [TGFB1 protein results in increased expression of SMAD6 mRNA]] (PMID 21295571)
- MAPK3 protein promotes the reaction [the compound results in increased expression of TNF protein] (PMID 15795323)
- matairesinol inhibits the reaction [the compound results in increased phosphorylation of MAPK3 protein] (PMID 21048310)
- Melitten inhibits the reaction [the compound results in increased phosphorylation of and results in increased activity of MAPK3 protein] (PMID 17570326)
- methyldithiocarbamate inhibits the reaction [the compound results in increased phosphorylation of MAPK3 protein] (PMID 15933225)
- [Midazolam co-treated with the compound] affects the expression of MAPK3 mRNA (PMID 37330271)
- [Midazolam co-treated with the compound] affects the phosphorylation of and affects the expression of MAPK3 protein (PMID 37330271)
- MK615 extract inhibits the reaction [the compound results in increased phosphorylation of MAPK3 protein] (PMID 1970628)
- NFIL3 protein affects the reaction [jujuboside A affects the reaction [[Midazolam co-treated with the compound] affects the expression of MAPK3 mRNA]] (PMID 37330271)
- Niclosamide inhibits the reaction [the compound results in increased phosphorylation of MAPK3 protein] (PMID 24561310)
- patchouli alcohol inhibits the reaction [the compound results in increased expression of MAPK3 protein modified form] (PMID 23348408)
- phenethyl isothiocyanate inhibits the reaction [the compound results in increased expression of MAPK3 mRNA] (PMID 20423518)
- phlorofucofuroeckol A inhibits the reaction [the compound results in increased phosphorylation of MAPK3 protein] (PMID 21963823)
- Plant Extracts inhibits the reaction [the compound results in increased expression of MAPK3 protein modified form] (PMID 23246826)
- Polystyrenes promotes the reaction [the compound results in increased phosphorylation of MAPK3 protein] (PMID 35833596)
- protocatechuic acid inhibits the reaction [the compound results in increased expression of MAPK3 protein] (PMID 36807594)
- Pyrazines inhibits the reaction [the compound results in increased expression of MAPK3 protein modified form] (PMID 22342441)
- Quercetin inhibits the reaction [the compound results in increased expression of MAPK3 protein modified form] (PMID 15832817)

Compound: Lipopolysaccharides (MeSH D008070)
